glycyl-L-glutamine(out) + H(+)(out) = glycyl-L-glutamine(in) + H(+)(in)
Rhea reaction RHEA:71671

Left side:
- glycyl-L-glutamine [Gly-Gln zwitterion] (outside): CHEBI:74392; formula C7H13N3O4, charge 0; SMILES NC(=O)CC[C@H](NC(=O)C[NH3+])C(=O)[O-]
- H(+) [hydron] (outside): CHEBI:15378; formula H, charge 1; SMILES [H+]
Right side:
- glycyl-L-glutamine [Gly-Gln zwitterion] (inside): CHEBI:74392; formula C7H13N3O4, charge 0; SMILES NC(=O)CC[C@H](NC(=O)C[NH3+])C(=O)[O-]
- H(+) [hydron] (inside): CHEBI:15378; formula H, charge 1; SMILES [H+]
Reaction SMILES (left to right): NC(=O)CC[C@H](NC(=O)C[NH3+])C(=O)[O-].[H+]>>NC(=O)CC[C@H](NC(=O)C[NH3+])C(=O)[O-].[H+]
Status: approved, transport across a membrane, chemically balanced.
Specific form of: a dipeptide(out) + H(+)(out) = a dipeptide(in) + H(+)(in) (RHEA:64392)

Enzymes curated in Swiss-Prot (5 proteins, 5 organisms):
- Oryctolagus cuniculus (Rabbit): SLC15A1, Solute carrier family 15 member 1 (P36836; physiological direction left-to-right and right-to-left; experimental; PMID:12082113)
- Canis lupus familiaris (Dog) (Canis familiaris): SLC15A1, Solute carrier family 15 member 1 (Q8WMX5; physiological direction left-to-right and right-to-left; by similarity)
- Homo sapiens (Human): SLC15A1, Solute carrier family 15 member 1 (P46059; physiological direction left-to-right and right-to-left; by similarity)
- Mus musculus (Mouse): Slc15a1, Solute carrier family 15 member 1 (Q9JIP7; physiological direction left-to-right and right-to-left; by similarity)
- Rattus norvegicus (Rat): Slc15a1, Solute carrier family 15 member 1 (P51574; physiological direction left-to-right and right-to-left; by similarity)

Literature: PMID:12082113
